HTD “drug active component-potential target-pathway” network diagram
Integrated network pharmacology and clinical study to reveal the efficacy and tolerability of Huoxue Tongjiang decoction for the treatment of non-erosive reflux disease-related symptoms. Yanping Tang, et al. J Transl Int Med. 2025 Oct 16;13(6). PMC12721364, F5

HTD “drug active component-potential target-pathway” network diagram. HTD, Huoxue Tongjiang Decoction

Possible Homo sapiens genes, matched automatically to the figure's text: PLAU, AR, ACHE, CAPS, PPARG, ANIC, ACACA, TH
